Thiocarboxyadenylated-ThiS-Proteins (cpd28259) in ModelSEED biochemistry

formula C4H7N2O2RS, charge 0; SMILES *[NH2+]CC(=O)NCC(=O)[S-]

Synonyms: C-terminal Gly-NH-CH(2)-C(O)SH residue; Thiocarboxylated-CysO; Thiocarboxylated-TtuB; Thiocarboxylated-URM1; [CysO sulfur-carrier protein]-Gly-NH-CH2-C(O)SH; a [CysO sulfur-carrier protein]-Gly-NH-CH2-C(O)SH; a [CysO sulfur-carrier protein]-thiocarboxylate; a thiocarboxylated [TtuB sulfur-carrier protein]

KEGG C20728; MetaCyc Thiocarboxyadenylated-ThiS-Proteins, Thiocarboxylated-CysO, Thiocarboxylated-TtuB; ChEBI 90619

Formed in:
- H+ + Adenylated-ThiS-Proteins + Persulfurated-L-cysteine-desulfurases <=> AMP + L-Cysteine-Desulfurases + Thiocarboxyadenylated-ThiS-Proteins (rxn23050)
- H+ + Adenylated-ThiS-Proteins + ThiI-S-sulfanylcysteine <=> AMP + Sulfur-Carrier-Proteins-ThiI + Thiocarboxyadenylated-ThiS-Proteins (rxn25838)
- C15812 + Adenylated-ThiS-Proteins + 2 Reduced-ferredoxins <=> AMP + 2 Oxidized-ferredoxins + Sulfur-Carrier-Proteins-ThiI + Thiocarboxyadenylated-ThiS-Proteins (rxn43837)
- C15812 + Adenylated-ThiS-Proteins + Donor-H2 <=> AMP + H+ + Acceptor + L-Cysteine-Desulfurases + Thiocarboxyadenylated-ThiS-Proteins (rxn44355, EC 2.8.1.M3)
- Adenylated-ThiS-Proteins + Donor-H2 + Sulfurated-Sulfur-Acceptors <=> AMP + H+ + Acceptor + Thiocarboxyadenylated-ThiS-Proteins + Unsulfurated-Sulfur-Acceptors (rxn46530)
- ATP + Donor-H2 + Sulfurated-Sulfur-Acceptors + Thi-S <=> PPi + AMP + Acceptor + Thiocarboxyadenylated-ThiS-Proteins + Unsulfurated-Sulfur-Acceptors (rxn48023)
Consumed in:
- 1-deoxy-D-xylulose5-phosphate + Iminoglycine + Thiocarboxyadenylated-ThiS-Proteins <=> 2 H2O + H+ + 2-[(2R,5Z)-2-Carboxy-4-methylthiazol-5(2H)-ylidene]ethyl phosphate + Thi-S (rxn27289, EC 2.8.1.10)
- H+ + phosphoserine + Thiocarboxyadenylated-ThiS-Proteins <=> Phosphate + [CysO sulfur-carrier protein]-Gly-NH-CH2-C(O)-S-L-cysteine (rxn40360, EC 2.5.1.113)
- H2O + ATP + Thiocarboxyadenylated-ThiS-Proteins + tRNA-containing-5Me-uridine54 <=> PPi + AMP + H+ + Thi-S + 5-Methyl-2-thiouracil54-in-tRNA (rxn44709, EC 2.8.1.15)
- H2O + ATP + 5-2-me-oxy-2-oxo-et-ur-34-tRNA + Thiocarboxyadenylated-ThiS-Proteins <=> PPi + AMP + H+ + Thi-S + mcm5s2U-34-tRNA (rxn47976)
- phosphoserine + Thiocarboxyadenylated-ThiS-Proteins <=> Phosphate + [CysO sulfur-carrier protein]-Gly-NH-CH2-C(O)-S-L-Cys (rxn52685)